Pathway figure: Double strand DNA repair: Homologous recombination and Non-homologous end joining
Paper: PARP as a novel therapeutic target in cancer. Christina M. Annunziata, et al. Clin Cancer Res. ;16(18):4517-4526. PMC2981097, F2
Possible Homo sapiens genes, matched automatically to the figure's text: ATM, TP53, BRIP1, BRCA1, ZNF350, PALB2, RAD50, BRCA2, XRCC3, XRCC2, H2AX, LIG4, XRCC4, RAD51, RAD54L, RAD52, RAD21, AR
Possible Mus musculus genes, matched automatically to the figure's text: Atm, Brip1, Brca1, Palb2, Rad50, Brca2, Mre11a, Xrcc3, Xrcc2, H2ax, Lig4, Xrcc4, Rad51, Rad54l, Rad52, Rad21, Ar

Caption: Double strand DNA repair: Homologous recombination and Non-homologous end joining. BRCA1 and BRCA2 regulate repair of damaged DNA through HR (Figure 2) (). RAD51 molecules bind to the DNA and form filamentous structures. ATM (ataxia telangiectasia mutated) and BRCA2 accumulate with BRCA1 and RAD51 at the sites of double-strand DNA damage, and DNA polymerase proceeds using the sister chromatid as the template for repair (). In cells lacking functional BRCA1 or BRCA2, HR is deficient and DNA repair proceeds through NHEJ (). Repair triggered in the NHEJ pathway typically removes the region of damaged DNA and joins the truncated DNA fragment with intact DNA (). (Adapted with permission from Sehl, et al. ()).
